Pathway figure: OsRNSs regulation in the PHR2- and PHO2-mediated PSI signaling pathway for increasing internal Pi concentration in rice
Paper: Phosphate-Starvation-Inducible S-Like RNase Genes in Rice Are Involved in Phosphate Source Recycling by RNA Decay. Yun-Shil Gho, et al. Front Plant Sci. 2020;11:585561. PMC7793952, F7

Caption: A schematic representation of OsRNSs regulation in the PHR2- and PHO2-mediated PSI signaling pathway for increasing internal Pi concentration in rice. PHR2, as a central regulator of the Pi signaling pathway, increases miR399 levels, thereby inhibiting the E2 ligase, PHO2, at the post-transcriptional level. Meanwhile, the direct binding of PHR2 on P1BS cis-regulatory element in the promoter region of PHO2 was reported for the possibility of transcriptional regulation of PHO2 by PHR2. After the PHO2 protein was generated, it ubiquitinates the phosphate transporters, PHT1s, for maintaining phosphate homeostasis. Our results suggest that OsRNS1, 3, 4, and 5 are negatively regulated by OsPHO2 and that the RNSs are positively regulated by OsPHR2 through expression profiling analysis using the mutants. However, it is questionable that Pi contents were enhanced in OsPHR2 overexpression lines together with the increased amount of the total RNAs including rRNA, the substrate of RNS for rRNA catabolism. The shoot preferential OsRNS3, OsRNS4, and OsRNS5 and the root preferential OsRNS1 and OsRNS3 seem to be spatially separated and regulated. Finally, it is expected that the accumulation of OsRNSs in each tissue will promote RNA degradation and increase the internal Pi concentration. Proteins are represented by circle; cis-regulatory elements, rhombus; mRNA, distorted square; known pathway, solid line; unknown but expected pathway, dotted line.
